MNXR203308: reaction in the MetaNetX namespace

Reaction: 2 reduced [NADPH--hemoprotein reductase] + presphingofungin + O2 = 2 oxidized [NADPH--hemoprotein reductase] + sphingofungin B1 + H2O
Not balanced or not checked.
Compounds:
- reduced [NADPH--hemoprotein reductase] (MNXM1090405; rheaG:11964)
- presphingofungin (MNXM1411854; chebi:231805), C20H37NO4, charge 0, SMILES CCCCCCC/C=C/CCCC/C=C/[C@H](O)C[C@H](O)[C@H]([NH3+])C(=O)[O-]
- O2 (MNXM735438; chebi:15379), O2, charge 0, SMILES O=O
- oxidized [NADPH--hemoprotein reductase] (MNXM1090406; rheaG:11965)
- sphingofungin B1 (MNXM1411855; chebi:231806), C20H39NO5, charge 0, SMILES CCCCCC[C@@H](O)CCCCCC/C=C/[C@H](O)C[C@H](O)[C@H]([NH3+])C(=O)[O-]
- H2O (WATER; mnx:WATER), H2O, charge 0, SMILES [H]O[H]

The same reaction in each source database:
- Rhea 81163: presphingofungin + 2 reduced [NADPH--hemoprotein reductase] + O2 = sphingofungin B1 + 2 oxidized [NADPH--hemoprotein reductase] + H2O + 2 H(+)
